Pathway: lipoprotein biosynthesis (diacylglyceryl transfer)
Organism: Escherichia coli O127:H6 (strain E2348/69 / EPEC)

Class: Protein modification

Member: Phosphatidylglycerol--prolipoprotein diacylglyceryl transferase, gene lgt (E2348C_3097), UniProt B7UHP5, EC 2.5.1.145
  L-cysteinyl-[prolipoprotein] + a 1,2-diacyl-sn-glycero-3-phospho-(1'-sn-glycerol) = an S-1,2-diacyl-sn-glyceryl-L-cysteinyl-[prolipoprotein] + sn-glycerol 1-phosphate + H(+) [RHEA:56712]
  Location: Cell inner membrane; Multi-pass membrane protein
  Evidence for the pathway: by sequence model
